MNXR108927: 1-O-galloyl-beta-D-glucose:1,2,3,6-tetrakis-O-galloyl-beta-D-glucose 4-O-galloyltransferase

Reaction: D-glucose + H(+) + 1,2,3,4,6-pentakis-O-galloyl-beta-D-glucose = 1,2,3,6-tetrakis-O-galloyl-beta-D-glucose + 1-O-galloyl-beta-D-glucose
Mass and charge balanced.
Compounds:
- D-glucose (MNXM1364061; chebi:4167), C6H12O6, charge 0, SMILES OC[C@H]1OC(O)[C@H](O)[C@@H](O)[C@@H]1O
- H(+) (MNXM1; mnx:PROTON), H, charge 1, SMILES [H+]
- 1,2,3,4,6-pentakis-O-galloyl-beta-D-glucose (MNXM2901; chebi:145902), C41H31O26, charge -1, SMILES O=C(OC[C@H]1O[C@@H](OC(=O)C2=CC(O)=C([O-])C(O)=C2)[C@H](OC(=O)C2=CC(O)=C(O)C(O)=C2)[C@@H](OC(=O)C2=CC(O)=C(O)C(O)=C2)[C@@H]1OC(=O)C1=CC(O)=C(O)C(O)=C1)C1=CC(O)=C(O)C(O)=C1
- 1,2,3,6-tetrakis-O-galloyl-beta-D-glucose (MNXM3772; chebi:17527), C34H28O22, charge 0, SMILES O=C(OC[C@H]1O[C@@H](OC(=O)C2=CC(O)=C(O)C(O)=C2)[C@H](OC(=O)C2=CC(O)=C(O)C(O)=C2)[C@@H](OC(=O)C2=CC(O)=C(O)C(O)=C2)[C@@H]1O)C1=CC(O)=C(O)C(O)=C1
- 1-O-galloyl-beta-D-glucose (MNXM726679; chebi:15834), C13H16O10, charge 0, SMILES O=C(O[C@@H]1O[C@H](CO)[C@@H](O)[C@H](O)[C@H]1O)C1=CC(O)=C(O)C(O)=C1
EC numbers: 2.3.1.143 (beta-glucogallin--tetrakisgalloylglucose O-galloyltransferase)

The same reaction in each source database:
- KEGG R04498 (1-O-galloyl-beta-D-glucose:1,2,3,6-tetrakis-O-galloyl-beta-D-glucose 4-O-galloyltransferase): 1-O-Galloyl-beta-D-glucose + 1,2,3,6-Tetrakis-O-galloyl-beta-D-glucose <=> D-Glucose + Pentagalloylglucose
- MetaCyc 2.3.1.143-RXN: 1,2,3,6-tetrakis-O-galloyl-beta-D-glucose + 1-O-galloyl-beta-D-glucose => 1,2,3,4,6-pentagalloylglucose + D-glucopyranose
- Rhea 19109: 1,2,3,6-tetrakis-O-galloyl-beta-D-glucose + 1-O-galloyl-beta-D-glucose = 1,2,3,4,6-pentakis-O-galloyl-beta-D-glucose + D-glucose + H(+)
- ModelSEED rxn03101 (1-O-Galloyl-beta-D-glucose:1,2,3,6-tetrakis-O-galloyl-beta-D-glucose 4-O-galloyltransferase; 1-O-Galloyl-beta-D-glucose:1,2,3,6-tetrakis-O-galloyl-beta-D-glucose; 4-O-galloyltransferase; R04498): beta-Glucogallin + 1,2,3,6-Tetrakis-O-galloyl-beta-D-glucose = D-Glucose + H+ + Pentagalloyl-beta-D-glucose
